Left side:
- ent-copalyl diphosphate [5β,9α,10α-labda-8(20),13-dien-15-yl diphosphate(3−)]: CHEBI:58553; formula C20H33O7P2, charge -3; SMILES C=C1CC[C@@H]2C(C)(C)CCC[C@@]2(C)[C@@H]1CC/C(C)=C/COP(=O)([O-])OP(=O)([O-])[O-]
- H2O [water]: CHEBI:15377; formula H2O, charge 0; SMILES O
Right side:
- ent-manool: CHEBI:76948; formula C20H34O, charge 0; SMILES C=C[C@@](C)(O)CC[C@@H]1C(=C)CC[C@@H]2C(C)(C)CCC[C@@]12C
- diphosphate [diphosphate(3−)]: CHEBI:33019; formula HO7P2, charge -3; SMILES O=P([O-])([O-])OP(=O)([O-])O
Reaction SMILES (left to right): [H][C@]12CCC(=C)[C@@H](CC/C(C)=C/COP(=O)([O-])OP(=O)([O-])[O-])[C@]1(C)CCCC2(C)C.[H]O[H]>>[H][C@@]1(CC[C@](C)(O)C=C)C(=C)CC[C@]2([H])C(C)(C)CCC[C@@]12C.O=P([O-])([O-])OP(=O)([O-])O
Status: approved, chemically balanced.

Enzymes curated in Swiss-Prot (1 proteins, 1 organisms):
- Mycobacterium tuberculosis (strain ATCC 25618 / H37Rv): Rv3378c, Tuberculosinyl adenosine transferase (P9WJ61; experimental; PMID:21290071)

Literature: PMID:21290071

These participants make up RHEA:40031: ent-copalyl diphosphate + H2O = ent-manool + diphosphate
Cross-references: MetaCyc RXN-12996
